LRPPRC (leucine-rich PPR-motif containing)
Signalling relations curated in SPIKE. Organism: Homo sapiens.

Interacts with: HLA-B (Y2H) [PMID 17145710, 17353931]; IKBKG (Y2H) [PMID 14743216, 17145710]; MAGED1 (Y2H) [PMID 17145710, 17353931]; MAGEA6 (Y2H) [PMID 17145710, 17353931]; MCC (Y2H) [PMID 17145710]; TNFRSF10D (Y2H) [PMID 17145710, 17353931]; IKBKE (Y2H) [PMID 17145710, 17353931]; TRAF6 (Y2H) [PMID 17145710, 17353931]; TFE3 (Y2H) [PMID 17145710]; NEK6 (Y2H) [PMID 17145710, 17353931]; CCNA1 (Y2H) [PMID 17145710]; YWHAZ [PMID 15161933]; PPARGC1A (IP) [PMID 17050673]; ARF6 (Y2H) [PMID 17145710, 17353931]; PTP4A3 (Y2H) [PMID 17145710, 17353931]; GSTK1 (Y2H) [PMID 17145710, 17353931]; PHLDA3 (Y2H) [PMID 17145710, 17353931]; NFKBIB (Y2H) [PMID 14743216, 17145710]; ACTB (Y2H) [PMID 17145710]; WRAP73 (Y2H) [PMID 17145710, 17353931]; EPB41 (Y2H) [PMID 17145710, 17353931]; GABARAPL2 (Y2H) [PMID 17145710, 17353931]